Reaction class: C1c-C2c:*-*:C1a+C1a+C1y-C1a+C1a+C2y; C1y-C2y:*-*:C1c+C1x+C5x-C2c+C1x+C5x
KEGG reaction class RC01510 (atom-type changes at the reaction centre, the different atoms and the matched atoms)

## Substrate-product pairs
(-)-Menthone / Pulegone
Pulegone / (+)-Isomenthone

## Reactions
Pulegone + NADPH + H+ <=> (-)-Menthone + NADP+ (R06419)
Pulegone + NADPH + H+ <=> (+)-Isomenthone + NADP+ (R06420)

## Pathways
Monoterpenoid biosynthesis (rn00902)
Biosynthesis of secondary metabolites (rn01110)

## Orthologs
(+)-pulegone reductase [EC:1.3.1.81] (K15092)
